L-arabinan degradation

Source: MetaCyc pathway diagram

Identifier: PWY-6790

Processes:
1. an L-arabinan => a (1->5)-α-L-arabinan oligosaccharide
2. a (1->5)-α-L-arabinan oligosaccharide => α-L-arabinofuranose
